EC 2.7.7.68: 2-phospho-L-lactate guanylyltransferase (BRENDA)
BRENDA pathways: factor 420 biosynthesis
KEGG pathways: Methane metabolism; Microbial metabolism in diverse environments
MetaCyc pathways: factor 420 biosynthesis I (archaea)

Grochowski, L.L.; Xu, H.; White, R.H. Identification and characterization of the 2-phospho-L-lactate guanylyltransferase involved in coenzyme F420 biosynthesis (2008), Biochemistry, 47, 3033-3037.
Organisms: Methanocaldococcus jannaschii
Protein: cofC (Q58297)
Natural substrates and products: (2S)-2-phospholactate + GTP -> lactyl-2-diphospho-5'-guanosine + diphosphate (third step of coenzyme F420 biosynthesis)
Substrates and products: (2S)-2-phospholactate + dGTP -> (2S)-lactyl-2-diphospho-5'-(2'-deoxy)guanosine + diphosphate (specific activity is about 95% of the activity with GTP); (2S)-2-phospholactate + gamma-thiolGTP -> ? (specific activity is about 65% of the activity with GTP); (2S)-2-phospholactate + GTP -> lactyl-2-diphospho-5'-guanosine + diphosphate; (2S)-2-phospholactate + ITP -> lactyl-2-diphospho-5'-inosine + diphosphate + diphosphate (specific activity is about 35% of the activity with GTP); weak activity with GDP and ATP
Metals and ions: Co2+ (1 mM, 16fold activation); Fe2+ (1 mM, 10fold activation); Mg2+ (1 mM, 23fold activation); Mn2+ (1 mM, 6fold activation); Ni2+ (1 mM, 8fold activation); Zn2+ (1 mM, 3fold activation)
KM: 0.036 mM for (2S)-2-phospholactate (pH 7.5, 70°C); 0.056 mM for GTP (pH 7.5, 70°C)
Specific activity: due to the instability of the product lactyl-2-diphospho-5'-guanosine, the reaction is monitored indirectly through a coupled assay with 7,8-didemethyl-8-hydroxy-5-deazaflavin catalyzed by 2-phospho-L-lactate transferase (CofD, MJ1256) to form coenzyme F420-0; 1.3 µmol/min/mg (assay with gamma-thioGTP); 2.3 µmol/min/mg (assay with ITP); 3.3 µmol/min/mg (assay with dGTP); 3.5 µmol/min/mg (assay with GTP)
Subunits: dimer (2 * 25000, recombinant enzyme, SDS-PAGE)
Molecular weight: 25000 Da (2 * 25000, recombinant enzyme, SDS-PAGE); 50000 Da (recombinant enzyme, gel filtration)
Thermal stability: 90 °C (10 min, completely stable); 100 °C (10 min, 62% loss of activity)
Cloning: expressed in Escherichia coli
Purification: recombinant enzyme
Names used: cofC; MJ0887